Pathway figure: Breast Cancer Patients: Who Would Benefit from Neoadjuvant Chemotherapies?
Paper: Breast Cancer Patients: Who Would Benefit from Neoadjuvant Chemotherapies?. Liqin Yao, et al. Curr Oncol. 2022 Jul;29(7):4902-4913. PMC9320700, F2
Text mining of the figure suggests these Homo sapiens genes: CD274, PDCD1, RPL17, CD8A, CD8B, CTLA4, IDO1, IL10, TGFB1, TGFB2, TGFB3

Caption: Factors decreasing CTL cell activity. Cancer cells express inhibitory molecule PD-L1, which binds to PD-1 on CTLs. This binding induces a negative regulatory pathway that limits CTL activity. Other inhibitory immune checkpoints, such as CTL-A4, and immunosuppressing molecules (i.e., IL-10, TGF-β, IDO) could also negatively impact CTL activity.
